ZDHHC21: pathway-derived functional interactions
Reactome functional interaction network. Organism: Homo sapiens.

- ZDHHC21 acts on [catalysis] ESR1, NOS3.